L-cysteine biosynthesis I

Organism: Arabidopsis thaliana
Source: AraCyc PMN 17

Identifier: CYSTSYN-PWY
Pathway class: L-cysteine Biosynthesis
Linked pathways: L-cysteine -> L-alanine biosynthesis III; hydrogen sulfide -> assimilatory sulfate reduction II
References: PMID 16386330, 15579666, 10940562, 17293560, 9830017, 10613873, 6754864, 6373737

Summary:
Supporting evidence for this pathway in Arabidopsis thaliana col: This pathway is on the list of Common Viridiplantae Pathways (CVP) generated for the COMET project, which includes pathways that are thought to be present in all or most Viridiplantae species including algae. All UPP pathways are automatically imported into databases regardless of Pathologic predictions. Summary from MetaCyc: This pathway of cysteine biosynthesis is a two-step conversion of L-serine to L-cysteine via O-acetyl-L-serine. The pathway has been documented in bacteria, archaea [PMID 10613873] and plants [PMID 10940562]. In the bacterium Escherichia coli both pathway steps are regulated. The first step is subject to very strong feedback inhibition by the final product, L-cysteine. The second step is regulated at the genetic level with both ACSERLYA-ENZRXN isozymes being under the positive control of the cysteine-responsive PC00040. Escherichia coli and Salmonella enterica produce two cysteine synthase isoenzymes (cysteine synthase A and cysteine synthase B). cysteine synthase B is preferentially used for the biosynthesis of L-cysteine during anaerobic growth conditions [PMID 6754864] and is able to utilize thiosulfate instead of sulfide to produce S-sulfo-L-cysteine [PMID 6373737]. Only one of the isoenzymes (the EG10192-encoded cysteine synthase A) forms a complex with serine acetyltransferase. CysK is also the only one of the two cysteine synthases that is required for cell viability on cysteine-free medium. In higher plants serine acetyltransferase (SAT) and O-acetylserine (thiol) lyase (OAS-TL) can form a similar enzyme complex, which is thought to play an important role in regulation. Within the complex SAT activity is higher and OAS-TL activity is lower than the respective free forms. When the complex dissociates, SAT becomes inactive and OAS-TL becomes more active. The formation of the complex is regulated by the concentration of O-acetyl-L-serine (OAS) and hydrogen sulfide, where OAS triggers the dissociation of the complex and sulfide counteracts the effect of OAS. Both pathway steps are reversible, and genetic and proteomic data suggest that the cysteine synthases may actually act as a sulfur scavenging system during sulfur starvation, stripping sulfur off of L-cysteine and generating any number of variant amino acids in the process.

Steps:
1. L-serine + acetyl-CoA => O-acetyl-L-serine + coenzyme A (EC 2.3.1.30; SERINE-O-ACETTRAN-RXN)
   enzyme: serine O-acetyltransferase, encoded by SAT3 (AT3G13110); located in mitochondrion; evidence: PMID 9830017, 15579666. Note: The Arabidopsis genome contains five SAT genes. SAT1, 3 and 5 are the predominantly expressed isoforms. The high Km of SAT2 and 4 suggests these two isoforms not likely important for cysteine biosynthesis in vivo
   enzyme: serine O-acetyltransferase, encoded by SAT1 (AT1G55920); located in chloroplast, cytosol; evidence: PMID 15579666, 9830017. Note: The Arabidopsis genome contains five SAT genes. SAT1, 3 and 5 are the predominantly expressed isoforms. The high Km of SAT2 and 4 suggests these two isoforms not likely important for cysteine biosynthesis in vivo.
   enzyme: serine O-acetyltransferase, encoded by SAT2 (AT2G17640); located in cytosol; evidence: PMID 15579666. Note: The Arabidopsis genome contains five SAT genes. SAT1, 3 and 5 are the predominantly expressed isoforms. The high Km of SAT2 and 4 suggests these two isoforms not likely important for cysteine biosynthesis in vivo.
   enzyme: serine acetyltransferase, encoded by SAT5 (AT5G56760); inhibited by L-cysteine (allosteric); located in cytosol. Note: The Arabidopsis genome contains five SAT genes. SAT1, 3 and 5 are the predominantly expressed isoforms. The high Km of SAT2 and 4 suggests these two isoforms not likely important for cysteine biosynthesis in vivo.
   enzyme: serine O-acetyltransferase, encoded by SAT5 (AT5G56760); inhibited by L-cysteine (allosteric); located in cytosol. Note: The Arabidopsis genome contains five SAT genes. SAT1, 3 and 5 are the predominantly expressed isoforms. The high Km of SAT2 and 4 suggests these two isoforms not likely important for cysteine biosynthesis in vivo.
   enzyme: serine O-acetyltransferase, encoded by SAT4 (AT4G35640); inhibited by L-cysteine (allosteric); located in cytosol; evidence: PMID 15579666. Note: The Arabidopsis genome contains five SAT genes. SAT1, 3 and 5 are the predominantly expressed isoforms. The high Km of SAT2 and 4 suggests these two isoforms not likely important for cysteine biosynthesis in vivo.
2. O-acetyl-L-serine + hydrogen sulfide => L-cysteine + acetate + H+ (EC 2.5.1.47; ACSERLY-RXN)
   enzyme: Bifunctional L-3-cyanoalanine synthase/cysteine synthase C1, mitochondrial, encoded by AT3G61440; evidence: PMID 10889265. Note: The cDNA encoding the β-cyanolanine synthase (CAS) involved in the degradation of cyanide was identified and partially characterized in Arabidopsis thaliana. The molecular function was confirmed by recombinant expression of the gene in E. coli and by the specific inhibition of the enzyme using CAS-raised antibodies [PMID 10889265].
   enzyme: cysteine synthase, encoded by AT3G52750, AT3G04940, AT1G55880, AT3G03630, AT5G28020, AT5G28030
   enzyme: O-acetylserine (thiol) lyase, encoded by oasC (AT3G59760.1)
   enzyme: Putative inactive cysteine synthase 2, encoded by AT3G22460; evidence: PMID 16386330, 10940562. Note: The gene is transcribed but not correctly translated into a functional protein due to several mutations.

Genes (16): SERAT2;2, SERAT2;1, ATSERAT3;1, SERAT1;1, SERAT3;2, CYSC1, FTSZ2-2, CYSD1, AT1G55880, CS26, OASC, CYSD2, OASA2, DES1, OASB, OASA1
